Reaction: L-Galactono-1,4-lactone + H2O <=> L-Galactonate
KEGG reaction R07680

Equation
L-Galactono-1,4-lactone + H2O <=> L-Galactonate

Compounds
* H2O (C00001, H2O)
* L-Galactono-1,4-lactone (C01115, C6H10O6)
* L-Galactonate (C15930, C6H12O7)

Substrate-product pairs
* L-Galactono-1,4-lactone / L-Galactonate (RC00537)

Pathways
* Ascorbate and aldarate metabolism (map00053)
* Metabolic pathways (map01100)
* Biosynthesis of cofactors (map01240)

Enzymes
* (EC 3.1.1.-)
